iCstr1116FB23 (BioModels MODEL2304270004): Styrene degradation
Organism: Corynebacterium striatum
1 reaction and 1 gene.

1. Aldehyde dehydrogenase (phenylacetaldehyde, NAD), EC 1.2.1.39, 1.2.1.5
   H2O + NAD+ + Phenylacetaldehyde ⇌ 2 H+ + NADH + Phenylacetic acid  (default)
   Genes: I6I73_09120
   Rhea 21392, 21393; KEGG R02536; MetaNetX MNXR95743